Organism: Armillaria gallica
EC: 1.1.1.-
Specific function: Dehydrogenase, part of the gene cluster that mediates the biosynthesis of melleolides, a range of antifungal and phytotoxic polyketide derivatives composed of an orsellinic acid (OA) moiety esterified to various sesquiterpene alcohols (Probable). The first step in melleolides biosynthesis is performed by the delta(6)-protoilludene synthase PRO1 which catalyzes the cyclization of farnesyl diphosphate to protoilludene (PubMed:21148562). The orsellinic acid synthase armB produces OA by condensing acetyl-CoA with 3 malonyl-CoA units in a three-round chain elongation reaction folowed by a C2-C7 ring closure (By similarity). ArmB further catalyzes the trans-esterification of OA to the various sesquiterpene alcohols resulting from the hydroxylation of protoilludene (By similarity). The melleolides cluster also includes 5 cytochrome P450 monooxygenases, 4 NAD(+)-dependent oxidoreductases, one flavin-dependent oxidoreductase, and one O-methyltransferase (By similarity). The cytochrome P450 monooxygenases may be involved in protoilludene hydroxylation to elaborate melleolides with multiple alcohol groups, such as melleolide D, which carries alcohol functionalities at C-4, C-5, C-10, and C-13 (By similarity). The role of the NAD(+)-dependent enzymes remains unknown (By similarity). Numerous melleolides, including arnamial, show 5'-O-methylation of the aromatic moiety which may be catalyzed by the methyltransferase encoded in the cluster (By similarity). The flavin-dependent oxidoreductase might represent the dehydrogenase yielding the aldehyde in position 1 of arnamial and other melleolides (By similarity). Finally, several halogenase localized outside of the cluster, are able to catalyze the transfer of a single chlorine atom to the melleolide backbone, resulting in a 6'-chloromelleolide product (By similarity).
Domains: GMC_oxred_C (PF05199), GMC_oxred_N (PF00732)

## Associated metabolites
Chlorine atom

## Gene Ontology
Molecular function: flavin adenine dinucleotide binding; oxidoreductase activity, acting on CH-OH group of donors

## References
PMID 29085064, PMID 21376582, PMID 23864890, PMID 26952552, PMID 27592257, PMID 29614282, PMID 31488037, PMID 21148562, PMID 25746621, PMID 30963893, PMID 31746694

Protein: Dehydrogenase ARMGADRAFT_1018426 (UniProt A0A2H3D1U1, HMDBP12735); also called Melleolide biosynthesis cluster protein ARMGADRAFT_1018426